Organism: Gemmatimonas aurantiaca (strain DSM 14586 / JCM 11422 / NBRC 100505 / T-27)

Sub-pathway: deamido-NAD(+) from nicotinate D-ribonucleotide
Step 1 of 1: Probable nicotinate-nucleotide adenylyltransferase, gene nadD (GAU_1962), UniProt C1A4H9, EC 2.7.7.18
  nicotinate beta-D-ribonucleotide + ATP + H(+) = deamido-NAD(+) + diphosphate [RHEA:22860]
  Evidence for the pathway: by sequence model

Pathway: NAD(+) biosynthesis (cofactor biosynthesis) in Gemmatimonas aurantiaca (strain DSM 14586 / JCM 11422 / NBRC 100505 / T-27).
